N-(2-fluoro-4-((2-(4-(4-methylpiperazin-1-yl)piperidin-1-yl)carbonylaminopyridin-4-yl)oxy)phenyl)-N'-(4-fluorophenyl)cyclopropane-1,1-dicarboxamide
Homo sapiens, Comparative Toxicogenomics Database, MeSH C548173

Interactions in context:
- N-(2-fluoro-4-((2-(4-(4-methylpiperazin-1-yl)piperidin-1-yl)carbonylaminopyridin-4-yl)oxy)phenyl)-N'-(4-fluorophenyl)cyclopropane-1,1-dicarboxamide inhibits the reaction [HGF protein results in decreased susceptibility to NVP-TAE684] (PMID 22553343)
